Curated chemical-gene interactions, Comparative Toxicogenomics Database
Organism: Drosophila melanogaster

The compound results in increased activity of protein:
- Ace (PMID 29191452)

The compound results in decreased activity of protein:
- Cat (PMID 29191452)

Interactions in context:
- Hesperidin inhibits the reaction [the compound results in increased activity of ACHE protein] (PMID 29191452)
- Hesperidin inhibits the reaction [the compound results in decreased activity of CAT protein] (PMID 29191452)
- PARK mutant form results in increased susceptibility to the compound (PMID 28284907)
- PARK mutant form results in increased susceptibility to [Paraquat co-treated with the compound] (PMID 28284907)

Effects on cell and tissue processes:
- the compound results in decreased cell population proliferation (PMID 29191452)
- Hesperidin inhibits the reaction [the compound results in decreased cell population proliferation] (PMID 29191452)
- the compound results in decreased determination of adult lifespan, in Body Regions (PMID 39695227)
- Lithocholic Acid inhibits the reaction [the compound results in decreased determination of adult lifespan], in Body Regions (PMID 39695227)
- the compound results in decreased dopamine biosynthetic process, in Head (PMID 29191452)
- Hesperidin inhibits the reaction [the compound results in decreased dopamine biosynthetic process], in Head (PMID 29191452)
- the compound results in decreased glutathione transferase activity (PMID 29191452)
- Hesperidin inhibits the reaction [the compound results in decreased glutathione transferase activity] (PMID 29191452)
- the compound results in increased lipid catabolic process (PMID 29191452)
- Hesperidin inhibits the reaction [the compound results in increased lipid catabolic process] (PMID 29191452)
- Minocycline inhibits the reaction [[PARK mutant form results in increased susceptibility to the compound] which results in increased lipid catabolic process] (PMID 28284907)
- Minocycline inhibits the reaction [[PARK mutant form results in increased susceptibility to [Paraquat co-treated with the compound]] which results in increased lipid catabolic process] (PMID 28284907)
- [PARK mutant form results in increased susceptibility to the compound] which results in increased lipid catabolic process (PMID 28284907)
- [PARK mutant form results in increased susceptibility to [Paraquat co-treated with the compound]] which results in increased lipid catabolic process (PMID 28284907)
- the compound affects locomotion involved in locomotory behavior (PMID 29191452)
- Hesperidin inhibits the reaction [the compound affects locomotion involved in locomotory behavior] (PMID 29191452)
- Minocycline inhibits the reaction [[PARK mutant form results in increased susceptibility to the compound] which results in decreased locomotion involved in locomotory behavior], in Dopaminergic Neurons (PMID 28284907)
- Minocycline inhibits the reaction [[PARK mutant form results in increased susceptibility to [Paraquat co-treated with the compound]] which results in decreased locomotion involved in locomotory behavior], in Dopaminergic Neurons (PMID 28284907)
- [PARK mutant form results in increased susceptibility to the compound] which results in decreased locomotion involved in locomotory behavior, in Dopaminergic Neurons (PMID 28284907)
- [PARK mutant form results in increased susceptibility to [Paraquat co-treated with the compound]] which results in decreased locomotion involved in locomotory behavior, in Dopaminergic Neurons (PMID 28284907)
- Minocycline inhibits the reaction [[PARK mutant form results in increased susceptibility to [the compound co-treated with Paraquat]] which results in increased neuron death], in Dopaminergic Neurons (PMID 28284907)
- Minocycline inhibits the reaction [[PARK mutant form results in increased susceptibility to the compound] which results in increased neuron death], in Dopaminergic Neurons (PMID 28284907)
- [PARK mutant form results in increased susceptibility to [the compound co-treated with Paraquat]] which results in increased neuron death, in Dopaminergic Neurons (PMID 28284907)
- [PARK mutant form results in increased susceptibility to the compound] which results in increased neuron death, in Dopaminergic Neurons (PMID 28284907)
- the compound results in increased protein oxidation (PMID 29191452)
- Hesperidin inhibits the reaction [the compound results in increased protein oxidation] (PMID 29191452)
- the compound results in increased reactive oxygen species biosynthetic process (PMID 29191452)
- Hesperidin inhibits the reaction [the compound results in increased reactive oxygen species biosynthetic process] (PMID 29191452)
- the compound results in decreased superoxide dismutase activity (PMID 29191452)
- Hesperidin inhibits the reaction [the compound results in decreased superoxide dismutase activity] (PMID 29191452)

Compound: ferrous sulfate (MeSH C020748)
